MNXR170006: reaction in the MetaNetX namespace

Reaction: reduced [NADPH--hemoprotein reductase] + 17beta-hydroxy-5alpha-androstan-3-one + O2 = oxidized [NADPH--hemoprotein reductase] + 17beta,19-dihydroxy-3-oxo-5alpha-androstanone + H2O
Not balanced or not checked.

The same reaction in each source database:
- Rhea 53200: 17beta-hydroxy-5alpha-androstan-3-one + reduced [NADPH--hemoprotein reductase] + O2 = 17beta,19-dihydroxy-3-oxo-5alpha-androstanone + oxidized [NADPH--hemoprotein reductase] + H2O + H(+)
